Receptor: lin-12
Organism: Caenorhabditis elegans
Protein name: Protein lin-12

Ligands in cell-cell communication lists:
- adm-4 (Disintegrin and metalloproteinase domain-containing protein 17 homolog): listed by Armingol 2022; Notch signaling; membrane-bound; ADAM17 to Notch; literature supported
- apx-1 (Anterior pharynx in excess protein 1): listed by Armingol 2022; Notch signaling; membrane-bound; DLL to Notch; literature supported
- arg-1: listed by Armingol 2022; Notch signaling; membrane-bound; DLL to Notch; literature supported
- dsl-1 (Delta-like protein dsl-1): listed by Armingol 2022; Notch signaling; membrane-bound; Notch to Notch; literature supported
- dsl-2: listed by Armingol 2022; Notch signaling; membrane-bound; DLL to Notch; literature supported
- dsl-3: listed by Armingol 2022; Notch signaling; membrane-bound; DLL to Notch; literature supported
- dsl-4: listed by Armingol 2022; Notch signaling; membrane-bound; DLL to Notch; literature supported
- dsl-5: listed by Armingol 2022; Notch signaling; membrane-bound; DLL to Notch; literature supported
- dsl-6: listed by Armingol 2022; Notch signaling; membrane-bound; DLL to Notch; literature supported
- dsl-7: listed by Armingol 2022; Notch signaling; membrane-bound; DLL to Notch; literature supported
- lag-2 (Protein lag-2): listed by Armingol 2022; Notch signaling; membrane-bound; Notch-Ligand to Notch; literature supported
- osm-11 (Notch ligand osm-11): listed by Armingol 2022; Notch signaling; secreted; Notch-Ligand to Notch; literature supported
- sup-17 (Disintegrin and metalloproteinase domain-containing protein 10 homolog): listed by Armingol 2022; Notch signaling; membrane-bound; ADAM (facilitates lin-12 signaling) to Notch; literature supported